MNXR149931: reaction in the MetaNetX namespace

Reaction: 6-oxocampestanol = 6alpha-Hydroxycampestanol
Not balanced or not checked.
Compounds:
- 6-oxocampestanol (MNXM38924; chebi:20747), C28H48O2, charge 0, SMILES CC(C)[C@H](C)CC[C@@H](C)[C@H]1CC[C@H]2[C@@H]3CC(=O)[C@H]4C[C@@H](O)CC[C@]4(C)[C@H]3CC[C@]12C
- 6alpha-Hydroxycampestanol (MNXM735261; keggC:C15788), C28H50O2, charge 0, SMILES CC(C)[C@H](C)CC[C@@H](C)[C@H]1CCC2[C@@H]3C[C@H](O)[C@H]4C[C@@H](O)CC[C@]4(C)[C@H]3CC[C@@]21C

The same reaction in each source database:
- KEGG R07468: 6alpha-Hydroxycampestanol <=> 6-Oxocampestanol
